CMP-3-deoxy-D-manno-octulosonate biosynthesis

Organisms with evidence: Arabidopsis thaliana, Escherichia coli str. K-12 substr. MG1655, Escherichia coli BL21(DE3), Zea mays
Source: MetaCyc

Reactions in order:
1. D-ribulose 5-phosphate <=> aldehydo-D-arabinose 5-phosphate (EC 5.3.1.13; DARAB5PISOM-RXN)
   enzyme: arabinose-5-phosphate isomerase [Arabidopsis thaliana], encoded by KDSD (At3g54690)
   enzyme: D-arabinose 5-phosphate isomerase [Escherichia coli], encoded by kdsD (b3197); inhibited by Cd2+, phosphate, Zn2+, Hg2+, p-chloromercuribenzoate; located in cytosol
   enzyme: D-arabinose 5-phosphate isomerase [Escherichia coli], encoded by gutQ (b2708); inhibited by Zn2+; located in cytosol
2. aldehydo-D-arabinose 5-phosphate <=> D-arabinofuranose 5-phosphate (RXN-16804; spontaneous)
3. D-arabinofuranose 5-phosphate + H2O + phosphoenolpyruvate => 3-deoxy-D-manno-octulosonate 8-phosphate + phosphate (EC 2.5.1.55; KDO-8PSYNTH-RXN)
   enzyme: 3-deoxy-D-manno-octulosonate 8-phosphate synthase [Escherichia coli], encoded by kdsA (b1215); inhibited by D-ribose 5-phosphate (competitive), phosphate (noncompetitive), Hg2+, Zn2+, Cu2+, 3-deoxy-D-manno-octulosonate 8-phosphate (competitive), diethylpyrocarbonate, Cd2+; located in cytosol
   enzyme: 3-deoxy-8-phosphooctulonate synthase [Arabidopsis thaliana], encoded by kdsA1 (At1g79500)
4. 3-deoxy-D-manno-octulosonate 8-phosphate + H2O => 3-deoxy-α-D-manno-2-octulosonate + phosphate (EC 3.1.3.45; KDO-8PPHOSPHAT-RXN)
   enzyme: 3-deoxy-D-manno-octulosonate 8-phosphate phosphatase [Escherichia coli], encoded by kdsC (ECBD_0544); cofactors: Mg2+; activated by Co2+
5. 3-deoxy-α-D-manno-2-octulosonate + CTP => CMP-3-deoxy-β-D-manno-octulosonate + diphosphate (EC 2.7.7.38; CPM-KDOSYNTH-RXN)
   enzyme: 3-deoxy-manno-octulosonate cytidylyltransferase [Escherichia coli], encoded by kdsB (b0918); cofactors: Mg2+; inhibited by CMP (competitive), 2β-deoxy Kdo (competitive); located in cytosol
   enzyme: CMP-3-deoxy-D-manno-2-octulosonate synthetase [Zea mays], encoded by CKS (GRMZM2G119256)

Genes (8): KDSD, kdsD, gutQ, kdsA, kdsA1, kdsC, kdsB, CKS

Identifier: PWY-1269
Synonyms: CMP-Kdo biosynthesis I
Pathway class: CMP-3-deoxy-D-manno-octulosonate Biosynthesis
Part of: superpathway of (Kdo)2-lipid A biosynthesis; superpathway of Kdo2-lipid A biosynthesis
Linked pathways: CMP-3-deoxy-β-D-manno-octulosonate -> Kdo transfer to lipid IVA (E. coli)
Expected taxonomic range: Cyanobacteriota; Viridiplantae; PVC group; Pseudomonadota
Key reactions: 3-deoxy-manno-octulosonate cytidylyltransferase
